Adm2 (MGI:MGI:2675256)
GO-CAM causal activity model. Organism: Mus musculus.

Annotated activities:
- Adm2 acts causally upstream of or within positive regulation of angiogenesis [sequence orthology: PMID 19555761]